Pathway figure: Carcinogenesis and Reactive Oxygen Species Signaling: Interaction of the NADPH Oxidase NOX1–5 and Superoxide Dismutase 1–3 Signal Transduction Pathways
Paper: Carcinogenesis and Reactive Oxygen Species Signaling: Interaction of the NADPH Oxidase NOX1–5 and Superoxide Dismutase 1–3 Signal Transduction Pathways. Alessia Parascandolo, et al. Antioxid Redox Signal. 2019 Jan 20;30(3):443-486. PMC6393772, FIG. 6.
Candidate Homo sapiens genes, from OCR of the figure and alias matching: SOD2, ZEB2, CDH2, SRC, BRAF, SOD3, MIR21

Caption: SOD2 and SOD3 in cell metastasis and in cell survival. (A) SOD2 promotes metastatic signaling molecule activation and inhibits apoptosis by downregulating caspase 3 and TRAIL, and by upregulating EMT mediating proteins and MMPs. (B) RTK-SRC-RAS-ERK1/2, GPCR-cAMP-PKA, and GPCR-PLC-Ca2+signaling activate SOD3 production, thereby increasing cell proliferation and survival. Positive feedback signaling increases RTK phosphorylation and RAS GTP loading, thus maintaining activity of the RAS-ERK1/2 cascade. (C) RAS controls SOD3 expression through epigenetics, by p38MAPK activation, and by the PI3K-AKT-FOXO3a pathway. PI3K-AKT activation causes phosphorylation of the transcription factor, FOXO3a, resulting in its transfer from the nucleus to the cytoplasm, thereby increasing mir21 synthesis, which targets SOD3 mRNA. EMT, epithelial/mesenchymal transition; FOXO, forkhead box family; PI3K, phosphatidylinositol-4,5-bisphosphate 3-kinase; TRAIL, TNF-related apoptosis-inducing ligand.
